SLC35A3 (Homo sapiens): relations recorded in Comparative Toxicogenomics Database
Pathway Commons computed the links between genes from records about chemicals. Many just mean that two genes share a chemical or a treatment in the cited papers.

SLC35A3 has its state changed by AQP7 [PMID 11972053, 32406909]; AQP9 [PMID 11972053, 19341753, 32406909]; AS3MT [PMID 28537708, 32406909]; CTSL [PMID 23968587, 32406909]; GSTO1 [PMID 16930657, 32406909]; PNP [PMID 12928150, 19248796, 32406909]; SLCO1B1 [PMID 16479312, 32406909].
SLC35A3 is affected by CGP 52608 [PMID 28238834]; aflatoxin M1 [PMID 30928695]; all-trans-retinoic acid [PMID 33167477]; aristolochic acid A [PMID 33212167]; arsenite(3-) [PMID 32406909]; benzo[a]pyrene [PMID 27901495, 32234424]; benzo[a]pyrene diol epoxide I [PMID 19150397, 20018196]; butanal [PMID 26079696]; cobalt dichloride [PMID 19376846]; cocaine [PMID 18000554]; copper(II) sulfate [PMID 19549813]; coumestrol [PMID 19167446]; crotonaldehyde [PMID 20471460]; cyclosporin A [PMID 25562108]; fulvestrant [PMID 31601247]; gallic acid [PMID 34408198]; gold molecular entity [PMID 34973136]; paracetamol [PMID 21420995]; perfluorooctane-1-sulfonic acid [PMID 27153767]; silicon dioxide [PMID 25351596]; valproic acid [PMID 23179753, 27188386, 28001369, 29154799].
SLC35A3 is in a complex with G3BP1; RORA.